E2s participate in the NFKB pathway
The Molecular Basis of Ubiquitin-Conjugating Enzymes (E2s) as a Potential Target for Cancer Therapy. Xiaodi Du, et al. Int J Mol Sci. 2021 Apr;22(7):3440. PMC8037234, F5

E2s participate in the NF-κB pathway. (A) T cell receptor (TCR) stimulation promotes the binding of SLP-76 and UBE2I and increases the SUMOylation of SLP-76. SLP-76 and UBE2I synergize to augment TCR-mediated IL2 transcription by nuclear factor of activated T cells (NFAT) in a manner dependent on SUMOylation of SLP-76 []. (B) Under the action of the stimulation signal, IκBα will rapidly undergo phosphorylation modification under the stimulation of IKK. IKK contains two catalytic subunits, IKKα and IKKβ, and one regulatory subunit IKKγ []. In the classical pathway, IKKβ phosphorylates IκBα and is then recruited into the SKP1/CUL1/F-box protein (SCF) complex via βTrCP containing the F-box domain. βTrCP contains a WD40-repeat domain, which can specifically bind to two phosphorylated serine sites on the N-terminus of IκBα []. The RING domain contained in ROC1 can recruit E2 and to polyubiquitinylate phosphorylated IκBα, so that it is degraded by the 26S proteasome and “releases” NF-κB into the nucleus []. (C) In the non-classical pathway, activation of the pathway was suggested to depend on receptor-induced TRAF3 degradation and stabilization of NF-κB inducing kinase (NIK) []. TRAF3 physically associates with NIK via a specific sequence motif located in the N-region of NIK and ubiquitinates NIK to stabilize it with UBE2D []. CD40 and B cell activativing factor belonging to the TNF family (BAFF) of the tumor necrosis factor (TNFR) superfamily activate NIK selectively, and then NIK phosphorylates and activates IKKα. Activated IKKα catalyzes the phosphorylation of the two Ser sites at the C-terminus of the p100 precursor protein, and the phosphorylated modified p100 is recognized by the SCF-βTrCP complex []. The proteasome only degrades the C-terminus of p100 that contains ankyrin repeats, but does not affect the N-terminus (that is, the p52 subunit) containing the rel-homology domain (RHD) []. Then, p52 combines with RelB to form a dimer, which promotes the expression of target genes that can mature and activate B cells [].

Possible Homo sapiens genes, matched automatically to the figure's text: TNF, LTBR, CD40, TRADD, BCR, UBE2N, TRAF6, UBE2V1, CYLD, RELB, TRAF3, TRAF2, TRAF5
